# MARK1
Type: protein
Organism: Homo sapiens
Identifier: Q9P0L2
Protein name: Serine/threonine-protein kinase MARK1

Targets:
MARK1 down-regulates the activity of MAP2 by phosphorylation at Ser1795, Ser1679, Ser1802, Ser1540, Ser1799, Ser1710. PMID 8631898
MARK1 down-regulates the activity of MAP4 by phosphorylation at Ser941, Ser1073, Ser928. PMID 8631898
MARK1 down-regulates MAPT by phosphorylation at Ser579, Ser641, Ser673. PMID 21215781
MARK1 down-regulates the activity of MAPT by phosphorylation at Ser673, Ser579, Ser637, Ser641. PMID 10090741
MARK1 down-regulates the activity of TNK1 by phosphorylation at Ser502. PMID 34504101